Drug: Penicillin G sodium (USP)
KEGG drug D05408
Also called: Benzylpenicillin sodium

[Properties]
- Formula: C16H17N2O4S. Na
- Exact mass: 356.0807
- Mol weight: 356.37

[Efficacy]
- Antibacterial, Cell wall biosynthesis inhibitor

[Diseases]
- Bacterial endocarditis
- Anthrax
- Actinomycosis
- Botulism
- Gas gangrene
- Tetanus
- Diphtheria
- Listeria infections
- Pasteurella infections
- Haverhill fever
- Rat-bite fever
- Syphilis

[Targets]
- penicillin binding protein

[Pathways of the targets]
- Peptidoglycan biosynthesis (ko00550)

[Metabolism]
- Transporter: SLC22A8

[Class]
- Antibacterial
- DG01710  beta-Lactam antibiotic
- DG01713  Penicillin skeleton group
- DG01480  Penicillin
- DG01778  beta-Lactamase sensitive penicillin
- Transporter substrate
- DG02860  SLC22A8 substrate

[Classification]
- Anatomical Therapeutic Chemical (ATC) classification > J ANTIINFECTIVES FOR SYSTEMIC USE > J01 ANTIBACTERIALS FOR SYSTEMIC USE > J01C BETA-LACTAM ANTIBACTERIALS, PENICILLINS > J01CE Beta-lactamase sensitive penicillins > J01CE01 Benzylpenicillin
- Anatomical Therapeutic Chemical (ATC) classification > S SENSORY ORGANS > S01 OPHTHALMOLOGICALS > S01A ANTIINFECTIVES > S01AA Antibiotics > S01AA14 Benzylpenicillin
- USP drug classification > Antibacterials > Beta-lactam, Penicillins > Penicillin G
- Drug groups > Antibacterial > DG01710  beta-Lactam antibiotic > DG01713  Penicillin skeleton group > DG01480  Penicillin > DG00534  Benzylpenicillin
- Drug groups > Antibacterial > DG01778  beta-Lactamase sensitive penicillin > DG00534  Benzylpenicillin
- Drug groups > Transporter substrate > DG02860  SLC22A8 substrate
- Antimicrobials > Antibacterials > Cell wall biosynthesis inhibitor, beta-lactam > beta-Lactamase sensitive penicillin
- Drug metabolizing enzymes and transporters [br08309.html] > Drug transporters

[Comment]
- ATC code: J01CE01 S01AA14
- Chemical structure group: DG00534
- Product (DG00534): D01053<JP/US> D02157<JP/US> D05408<US>

[Cross-references]
- CAS: 69-57-8
- PubChem: 47207083
- LigandBox: D05408
- J-GLOBAL: J4.869K
